Relations of Homo sapiens OR9G1 in Comparative Toxicogenomics Database, through Pathway Commons
This database curates links between chemicals and genes. Its gene-to-gene pairs are inferred by rule, often only because both genes are linked to the same chemical, so the cited papers may not show a direct effect.

OR9G1 is affected by CGP 52608 [PMID 28238834]; aflatoxin B1 [PMID 27153756]; valproic acid [PMID 29154799].
OR9G1 is in a complex with RORA.